Curated chemical-gene interactions, Comparative Toxicogenomics Database
Organism: organism not stated

Interactions in context:
- [ALDOB protein results in increased metabolism of the compound] which results in increased chemical synthesis of Dihydroxyacetone Phosphate (PMID 15733923)
- [ALDOB protein results in increased metabolism of the compound] which results in increased chemical synthesis of Glyceraldehyde (PMID 15733923)

Compound: fructose-1-phosphate (MeSH C032284)
